Ortholog: dopamine beta-monooxygenase
KEGG ortholog K00503
Symbol: DBH
EC: 1.14.17.1

Reactions catalysed
* Dopamine + 2 Ascorbate + Oxygen <=> L-Noradrenaline + 2 Monodehydroascorbate + H2O (R02535)

Pathways
* Tyrosine metabolism (map00350)
* Metabolic pathways (map01100)

Modules
* Catecholamine biosynthesis, tyrosine => dopamine => noradrenaline => adrenaline (M00042)

Diseases
* Dopamine beta-hydroxylase deficiency (H01005)
* Orthostatic hypotension (H02751)

Functional classification
* Enzymes > 1. Oxidoreductases > 1.14  Acting on paired donors, with incorporation or reduction of molecular oxygen > 1.14.17  With reduced ascorbate as one donor, and incorporation of one atom of oxygen into the other donor > 1.14.17.1  dopamine beta-monooxygenase

Genes in model organisms
* Homo sapiens (human): DBH
* Mus musculus (house mouse): Dbh
* Drosophila melanogaster (fruit fly): Tbh
* Caenorhabditis elegans (nematode): tbh-1
* Rattus norvegicus (rat): Dbh
* Danio rerio (zebrafish): dbh

Cross-references
* GO: 0004500

References
* Lamouroux A et al. The primary structure of human dopamine-beta-hydroxylase: insights into the relationship between the soluble and the membrane-bound forms of the enzyme. EMBO J 6:3931-7 (1987) PMID:3443096
